# probable phenazine biosynthesis protein (phzF2, PA1904)

Organism: Pseudomonas aeruginosa PAO1
Location: Cytoplasmic
General function: phenazine biosynthetic process, biosynthetic process
Specific function: catalytic activity